MNXR102808: Phosphatidylinositol 4-phosphate phospholipase C

Reaction: 1D-myo-inositol 1,4-bisphosphate (MNXM1103941) + Diglyceride (MNXM162267) = 1-phosphatidyl-1D-myo-inositol 4-phosphate(3-) (MNXM727361) + H2O (WATER)
Not balanced or not checked.
Compounds:
- 1D-myo-inositol 1,4-bisphosphate (MNXM1103941; chebi:58282), C6H10O12P2, charge -4, SMILES O=P([O-])([O-])O[C@H]1[C@H](O)[C@@H](O)[C@H](OP(=O)([O-])[O-])[C@@H](O)[C@H]1O
- Diglyceride (MNXM162267; biggM:dag_cho)
- 1-phosphatidyl-1D-myo-inositol 4-phosphate(3-) (MNXM727361; biggM:pail4p_cho)
- H2O (WATER; mnx:WATER), H2O, charge 0, SMILES [H]O[H]

The same reaction in each source database:
- BiGG PI4PLC_cho (Phosphatidylinositol 4-phosphate phospholipase C): H+ + 1D-myo-Inositol 1,4-bisphosphate + Diglyceride = H2O H2O + 1-phosphatidyl-1D-myo-inositol 4-phosphate(3-)
- BiGG PI4PLCn_cho (Phosphatidylinositol 4-phosphate phospholipase C, nucleus): H+ + 1D-myo-Inositol 1,4-bisphosphate + Diglyceride = H2O H2O + 1-phosphatidyl-1D-myo-inositol 4-phosphate(3-)
